phosphatidylinositol
Type: chemical
Organism: Homo sapiens
Identifier: CHEBI:28874

Targets:
1. phosphatidylinositol (chemical) is a component of Outer_mitochondrial_membrane (complex). PMID 25627476